A drug group

## Class
  Neuropsychiatric agent

The drug group described above: Orexin receptor antagonist
KEGG drug group DG03225

## Members
  D10082  Suvorexant (JAN/USAN)  <JP/US>
  D11022  Lemborexant (JAN/USAN/INN)  <JP/US>
  Daridorexant
  D11886  Daridorexant (USAN/INN)
  D11887  Daridorexant hydrochloride (JAN/USAN)  <JP/US>
  D12611  Vornorexant hydrate (JAN)  <JP>
  D09964  Almorexant (INN)
  D10345  Filorexant (USAN/INN)
  D11269  Seltorexant (USAN/INN)
  D13324  Rocavorexant (USAN/INN)
